Runx1: innate immunity interactions
Curated in InnateDB. Organism: Mus musculus.

Gata2 interacts with Runx1 (physical association; Gata2 dna, Runx1 dna). chromatin immunoprecipitation assay, bone marrow, PMID 21186366
Ldb1 interacts with Runx1 (transcriptional regulation; Runx1 dna). chromatin immunoprecipitation assay, bone marrow, PMID 21186366
Rorc interacts with Runx1 (transcriptional regulation; Rorc dna). pull down, epithelial cell, embryonic kidney cell line, PMID 21151104
Runx1 interacts with Cd4 (physical association; Cd4 dna). unspecified method, PMID 14500656; chromatin immunoprecipitation assays, thymocyte, PMID 17980631
Runx1 interacts with Tbx21 (physical association). anti bait coimmunoprecipitation, epithelial cell, embryonic kidney cell line, PMID 21151104
Tal1 interacts with Runx1 (physical association; Runx1 dna). chromatin immunoprecipitation assay, hematopoietic progenitor cell, hematopoietic cell line, PMID 19346495